oligomeric urushiol biosynthesis

Organisms with evidence: Toxicodendron vernicifluum
Source: MetaCyc

Identifier: PWY-5787
Synonyms: urushiol biosynthesis; lacquer biosynthesis
Pathway class: Aromatic Compound Biosynthesis
Expected taxonomic range: Viridiplantae; Fungi

Reactions in order:
1. 2 3-[(8Z,11E,13Z)-pentadeca-8,11,13-trien-1-yl] )catechol + oxygen => dimeric urushiol peroxide + H2O (EC 1.10.3.-; RXN-11657)
   enzyme: L1 laccase, gene not recorded
   enzyme: L2 laccase, gene not recorded
   enzyme: laccase, gene not recorded
   enzyme: lacquer laccase [Toxicodendron vernicifluum], encoded by laccase (Q94ID0)
2. 2 3-[(8Z,11E,13Z)-pentadeca-8,11,13-trien-1-yl] )catechol + oxygen + a reduced unknown electron carrier => 8'-(3,4-dihydroxy-5-alkenyl)phenyl-3-[9'E,11'E,13'Z-pentadecatrienyl]catechol + 2 H2O + an oxidized unknown electron carrier (EC 1.10.3.-; RXN-11661)
   enzyme: L1 laccase, gene not recorded
   enzyme: laccase, gene not recorded
   enzyme: lacquer laccase [Toxicodendron vernicifluum], encoded by laccase (Q94ID0)
   enzyme: L2 laccase, gene not recorded

Genes (1): laccase
